Pathway: glycogen biosynthesis
Organism: Homo sapiens (Human)

Class: Glycan biosynthesis

Member: 1,4-alpha-glucan-branching enzyme, gene GBE1, UniProt Q04446, EC 2.4.1.18
  Transfers a segment of a (1->4)-alpha-D-glucan chain to a primary hydroxy group in a similar glucan chain. PMID:26199317, PMID:8613547, PMID:8463281
  Evidence for the pathway: experimental (PMID:26199317, PMID:8463281, PMID:8613547)
Member: Glycogenin-1, gene GYG1, UniProt P46976, EC 2.4.1.186
  L-tyrosyl-[glycogenin] + UDP-alpha-D-glucose => alpha-D-glucosyl-L-tyrosyl-[glycogenin] + UDP + H(+) [RHEA:23360] PMID:22160680, PMID:30356213
  [1,4-alpha-D-glucosyl](n)-L-tyrosyl-[glycogenin] + UDP-alpha-D-glucose => [1,4-alpha-D-glucosyl](n+1)-L-tyrosyl-[glycogenin] + UDP + H(+) [RHEA:56560] PMID:22160680, PMID:30356213
  Cofactors: Mn(2+)
  Regulation: Inhibited by palladium ions.
  Location: Cytoplasm. Nucleus
  Evidence for the pathway: experimental (PMID:22160680, PMID:30356213)
Member: Glycogenin-2, gene GYG2, UniProt O15488, EC 2.4.1.186
  L-tyrosyl-[glycogenin] + UDP-alpha-D-glucose => alpha-D-glucosyl-L-tyrosyl-[glycogenin] + UDP + H(+) [RHEA:23360] PMID:9346895, PMID:9857012
  [1,4-alpha-D-glucosyl](n)-L-tyrosyl-[glycogenin] + UDP-alpha-D-glucose => [1,4-alpha-D-glucosyl](n+1)-L-tyrosyl-[glycogenin] + UDP + H(+) [RHEA:56560] PMID:9346895, PMID:9857012
  Cofactors: Mn(2+)
  Location: Cytoplasm. Nucleus
  Function: Glycogenin participates in the glycogen biosynthetic process along with glycogen synthase and glycogen branching enzyme. It catalyzes the formation of a short alpha (1,4)-glucosyl chain covalently attached via a glucose 1-O-tyrosyl linkage to internal tyrosine residues and these chains act as primers for the elongation reaction catalyzed by glycogen synthase.
  Evidence for the pathway: experimental (PMID:9346895, PMID:9857012)
Member: Glycogen [starch] synthase, muscle, gene GYS1, UniProt P13807, EC 2.4.1.11
  [(1->4)-alpha-D-glucosyl](n) + UDP-alpha-D-glucose => [(1->4)-alpha-D-glucosyl](n+1) + UDP + H(+) [RHEA:18549] PMID:35835870
  Regulation: Allosteric activation by glucose-6-phosphate (PubMed:35690592, PubMed:35835870). Phosphorylation reduces enzyme activity by constraining a tense conformation of the tetramer through inter-subunit interaction (PubMed:35690592, PubMed:35835870). Phosphorylation reduces the activity towards UDP-glucose (By similarity). When in the non-phosphorylated state, glycogen synthase does not require glucose-6-phosphate as an allosteric activator; when phosphorylated it does (By similarity).
  Function: Glycogen synthase participates in the glycogen biosynthetic process along with glycogenin and glycogen branching enzyme. Extends the primer composed of a few glucose units formed by glycogenin by adding new glucose units to it. In this context, glycogen synthase transfers the glycosyl residue from UDP-Glc to the non-reducing end of alpha-1,4-glucan.
  Evidence for the pathway: experimental (PMID:35835870)
Member: Glycogen [starch] synthase, liver, gene GYS2, UniProt P54840, EC 2.4.1.11
  [(1->4)-alpha-D-glucosyl](n) + UDP-alpha-D-glucose => [(1->4)-alpha-D-glucosyl](n+1) + UDP + H(+) [RHEA:18549] PMID:1731614, PMID:9691087
  Regulation: Allosteric activation by glucose-6-phosphate (PubMed:1731614). Phosphorylation reduces the activity towards UDP-glucose (PubMed:1731614). When in the non-phosphorylated state, glycogen synthase does not require glucose-6-phosphate as an allosteric activator; when phosphorylated it does (PubMed:1731614).
  Function: Glycogen synthase participates in the glycogen biosynthetic process along with glycogenin and glycogen branching enzyme. Extends the primer composed of a few glucose units formed by glycogenin by adding new glucose units to it. In this context, glycogen synthase transfers the glycosyl residue from UDP-Glc to the non-reducing end of alpha-1,4-glucan.
  Evidence for the pathway: experimental (PMID:1731614, PMID:9691087)
Member: UTP--glucose-1-phosphate uridylyltransferase, gene UGP2, UniProt Q16851, EC 2.7.7.9
  alpha-D-glucose 1-phosphate + UTP + H(+) => UDP-alpha-D-glucose + diphosphate [RHEA:19889] PMID:31820119, PMID:8354390, PMID:8631325
  Location: Cytoplasm
  Function: UTP--glucose-1-phosphate uridylyltransferase catalyzing the conversion of glucose-1-phosphate into UDP-glucose, a crucial precursor for the production of glycogen.
  Evidence for the pathway: curator inference (PMID:31820119)
